Caption: In vivo terpenoid production in engineered E. coli and proposed cyclisation pathways for the main products produced by bCinS and previously produced variants. The C5 isoprenoid precursors isopentenyl diphosphate (IPP) and dimethylallyl diphosphate (DMAPP) are supplied by a heterologous mevalonate (MVA) pathway and converted to geranyl diphosphate (GPP) and farnesyl diphosphate (FPP), the substrates for mono‐ and sesquiterpenoids, by a heterologous GPPS and endogenous FPPS (IspA). The platform can be expanded to diterpenoid production by replacing GPPS with IspAM22 (D2G, C155G), which is capable of producing the C20 substrate geranylgeranyl diphosphate (GGPP)
Paper: Expanding the substrate scope of a bacterial monoterpene synthase for the production of sesquiterpenoid and diterpenoid products. Nicole G. H. Leferink, et al. FEBS J. 2025 Oct 28;293(5). PMC12958101, F1
Pathway figure: In vivo terpenoid production in engineered E
